MNXR164364: reaction in the MetaNetX namespace

Reaction: a holo-[L-cysteinyl-carrier protein] + anguibactin = N-hydroxyhistamine + a 2,3-dihydroxybenzoylthiazolinyl-[L-cysteinyl-carrier protein]
Mass and charge balanced.
Compounds:
- a holo-[L-cysteinyl-carrier protein] (MNXM1089873; metacycM:holo-Cysteinyl-Carrier-Proteins), C14H25N3O8PS*2, charge -1, SMILES [*]N[C@@H](COP(=O)([O-])OCC(C)(C)[C@@H](O)C(=O)NCCC(=O)NCCS)C([*])=O
- anguibactin (MNXM42106; metacycM:CPD-9990), C15H16N4O4S, charge 0, SMILES O=C([C@@H]1CSC(C2=CC=CC(O)=C2O)=N1)N(O)CCC1=CNC=N1
- N-hydroxyhistamine (MNXM1100792; chebi:196952), C5H9N3O, charge 0, SMILES ONCCC1=CNC=N1
- a 2,3-dihydroxybenzoylthiazolinyl-[L-cysteinyl-carrier protein] (MNXM743867; metacycM:DHB-thiazolinyl-PCP), C24H32N4O11PS2*2, charge -1, SMILES [*]N[C@@H](COP(=O)([O-])OCC(C)(C)[C@@H](O)C(=O)NCCC(=O)NCCSC(=O)[C@@H]1CSC(C2=CC=CC(O)=C2O)=N1)C([*])=O

The same reaction in each source database:
- MetaCyc RXN-19497: N-hydroxyhistamine + a 2,3-dihydroxybenzoylthiazolinyl-[L-cysteinyl-carrier protein] => anguibactin + a holo-[L-cysteinyl-carrier protein]
